Organism: Homo sapiens

Regulation collected from pathway and interaction resources:
1. CDC23 (Cell division cycle protein 23 homolog) activates [this gene product] [HINT, HuRI, IntAct, Wang; PMID 26083744, 26496610, 27120157, 27259151, 27509861, 27522463, 31455778, 32307883, 33789095, 33961781, 35271311, 37735619, 32296183]
2. CDC16 (Cell division cycle protein 16 homolog) activates [this gene product] [HINT, Wang; PMID 26083744, 27120157, 27259151, 27509861, 27522463, 31455778, 32307883, 33789095, 33961781, 35271311, 37735619]
3. CDC27 (Cell division cycle protein 27 homolog) activates [this gene product] [HINT, Wang; PMID 26083744, 27120157, 27259151, 27509861, 27522463, 31455778, 32307883, 33789095, 33961781, 37735619]
4. ANAPC2 (Anaphase-promoting complex subunit 2) activates [this gene product] [HINT, Wang; PMID 26083744, 33961781, 35271311]
5. ANAPC4 (Anaphase-promoting complex subunit 4) activates [this gene product] [HINT, Wang; PMID 26083744, 33961781, 35271311]
6. ANAPC5 (Anaphase-promoting complex subunit 5) activates [this gene product] [HINT, Wang; PMID 31455778, 33961781, 37735619]
7. CDC26 (Anaphase-promoting complex subunit CDC26) activates [this gene product] [HINT, Wang; PMID 33961781, 35271311]
8. ANAPC1 (Anaphase-promoting complex subunit 1) activates [this gene product] [HINT, Wang; PMID 33961781]
9. FZR1 (Fizzy-related protein homolog) activates [this gene product] [HINT, Wang; PMID 33961781]
10. Signalling regulators without a cited paper, each activates [this gene product]: ANAPC10, ANAPC11, ANAPC7, CDC14B, CDC20, CHP1, CHP2, PPP3CA, PPP3CB, PPP3CC, PPP3R1, PPP3R2 [Wang]
11. Signalling regulators without a cited paper, each inhibits [this gene product]: BUB1B, BUB3, CCNE1, CCNE2, CDC14A, CDK2, MAD2L1, MAD2L2 [Wang]
12. AR (Androgen receptor) regulates transcription of [this gene product] [HTRIdb; PMID 20610535]

Intercellular roles and location: intracellular

Target: ANAPC13
Identifier: Q9BS18
Protein name: Anaphase-promoting complex subunit 13